Curated chemical-gene interactions, Comparative Toxicogenomics Database
Organism: Rattus norvegicus

The compound results in increased activity of protein:
- Cyp1a1 (PMID 39580082)

Compound: GSK3235025 (MeSH C000599896)
